RAB6A
Type: protein
Organism: Homo sapiens
Identifier: P20340
Protein name: Ras-related protein Rab-6A

Curated causal relations that act on it:
RIC1-RGP1 guanyl-nucleotide exchange factor complex (complex: RIC1, RGP1) up-regulates the activity of RAB6A as a guanine nucleotide exchange factor.
  Evidence (PMID 23091056; Homo sapiens): Ric1-Rgp1 complex is a guanine nucleotide exchange factor for the late Golgi Rab6A GTPase and an effector of the medial Golgi Rab33B GTPase

KIF1C (Kinesin-like protein KIF1C) up-regulates the quantity of RAB6A by relocalization.
  Evidence (PMID 20360680; in vitro): Here, we identify Bicaudal-D-related protein 1 (BICDR-1) as an effector of the small GTPase Rab6 and key component of the molecular machinery that controls secretory vesicle transport in developing neurons. BICDR-1 interacts with kinesin motor Kif1C, the dynein/dynactin retrograde motor complex, regulates the pericentrosomal localization of Rab6-positive secretory vesicles and is required for neural development in zebrafish. In young neurons, BICDR-1 accumulates Rab6 secretory vesicles around the centrosome, restricts anterograde secretory transport and inhibits neuritogenesis. Later during development, BICDR-1 expression is strongly reduced, which permits anterograde secretory transport required for neurite outgrowth. These results indicate an important role for BICDR-1 as temporal regulator of secretory trafficking during the early phase of neuronal differentiation.